Pathway figure: Mechanical forces influence growth rate
Paper: Mechanical Force Sensing in Tissues. Soline Chanet, et al. Prog Mol Biol Transl Sci. ;126:317-352. PMC4412274, F2
Candidate Homo sapiens genes, from OCR of the figure and alias matching: WG, MST1, LATS1

Caption: Mechanical forces influence growth rate. (A) Expression pattern of the morphogens Dpp and Wg in the developing wing imaginal disc. The central region of the disc (wing pouch, gray) will give rise to the adult wing. (B) Model of wing disc growth regulation by a combination of biochemical and mechanical signals. The secreted morphogens form a concentration gradient from the center to the periphery of the wing pouch (green gradient), providing a positive signal for cell proliferation in the center. Localized growth in the center causes stretching forces (blue) in the periphery promoting proliferation, and compressive forces (red) in the center inhibiting proliferation. Combination of morphogen signaling and mechanical feedback could promote uniform growth in the wing disc. (C) The signaling activity of the Hippo pathway integrates biochemical and mechanical signals to regulate growth. Biochemical activation of the Hippo kinase leads to activation of the Warts/LATS1/2 kinase, cytoplasmic retention of the transcription factors Yorkie/YAP and TAZ, and inhibition of growth. Yorkie/YAP/TAZ activity is also regulated by mechanical signals. The mechanism linking force sensing to nuclear translocation of Yorkie/YAP/TAZ remains unknown and may or may not involve Warts/LATS1/2 inhibition, but does involve the formation of actin fibers.,–
